Olfr616 (MGI:MGI:3030450)
GO-CAM causal activity model. Organism: Mus musculus.

Annotated activities:
- Or51ac3 acts causally upstream of or within sensory perception of smell [PMID 14611657]
- Or51ac3 acts causally upstream of or within G protein-coupled receptor signaling pathway [PMID 14611657]
- Or51ac3 has olfactory receptor activity [PMID 14611657]
Other statements:
- Or51ac3 (located in membrane) [PMID 14611657]